Tgm6 (MGI:MGI:3044321)
GO-CAM causal activity model. Organism: Mus musculus.

Annotated activities:
- Tgm6 has protein-glutamine gamma-glutamyltransferase activity [GO_REF:0000008]
Other statements:
- Tgm6 (located in cytoplasm) [PMID 23206699]